# Clostridium butyricum
KEGG drug D04347
Also called: Miya BM (TN)

Efficacy:
  Intestinal regulator

Classification:
  Therapeutic category of drugs in Japan > 2  Agents affecting individual organs > 23  Digestive organ agents > 231  Antidiarrheals, intestinal regulators > 2316  Probiotics
  Classification of Japanese OTC drugs > Agents for digestive organs > 12 Intestinal regulators
  Classification of Japanese OTC drugs > Agents for digestive organs > 16 Antidiarrheals
  Risk category of Japanese OTC drugs > Third-class OTC drugs > Inorganic and organic chemicals > Clostridium butyricum

Comment:
  Therapeutic category: 2316
  Product: D04347<JP>
  Product (mixture): D08702<JP>

Cross-references:
  PubChem: 17398068
